Curated chemical-gene interactions, Comparative Toxicogenomics Database
Organism: Homo sapiens

Interactions in context:
- the compound inhibits the reaction [Permethrin results in increased phosphorylation of MAPK1 protein] (PMID 30205134)
- the compound inhibits the reaction [Permethrin results in increased phosphorylation of MAPK3 protein] (PMID 30205134)

Compound: N-phenyl-7-(hydroxyimino)cyclopropa(b)chromen-1a-carboxamide (MeSH C442478)
